Curated chemical-gene interactions, Comparative Toxicogenomics Database
Organism: Rattus norvegicus

The compound results in increased activity of protein:
- Mapk1, Mapk3, Raf1 (PMID 10700234)
- Dapk1 (PMID 17087515)
- Dffb (PMID 15040013)

The compound results in increased expression of protein:
- Dnm1l, Fis1 (PMID 18006463)
- Sod2 (PMID 10428046)

The compound results in decreased expression of protein:
- Gsta2, Gsta3, Gsta5 (PMID 15155840)

The compound results in decreased localization of protein:
- Cebpb, Nfe2l2 (PMID 15319326)

The compound results in increased secretion of protein:
- Ctsd (PMID 15040013)

The compound results in decreased ubiquitination of protein:
- Hnf1a (PMID 15155840)

The compound results in increased expression of mRNA:
- Sod2 (PMID 10428046)

Interactions in context:
- benzyloxycarbonylleucyl-leucyl-leucine aldehyde inhibits the reaction [the compound results in decreased localization of CEBPB protein] (PMID 15319326)
- the compound inhibits the reaction [oltipraz results in increased localization of CEBPB protein] (PMID 15319326)
- the compound inhibits the reaction [2-tert-butylhydroquinone results in increased expression of GSTA2 protein] (PMID 15155840, 15319326)
- the compound inhibits the reaction [oltipraz results in increased expression of GSTA2 protein] (PMID 15155840, 15319326)
- the compound results in decreased expression of and results in decreased activity of HNF1A protein (PMID 15155840)
- MFN2 protein results in decreased susceptibility to the compound (PMID 18006463)
- benzyloxycarbonylleucyl-leucyl-leucine aldehyde inhibits the reaction [the compound results in decreased localization of NFE2L2 protein] (PMID 15319326)
- the compound inhibits the reaction [2-tert-butylhydroquinone results in increased localization of NFE2L2 protein] (PMID 15319326)
- the compound affects the reaction [Glutathione affects the activity of NGF protein] (PMID 12381813)

Effects on cell and tissue processes:
- the compound results in increased apoptotic process, in Aorta, Muscle, Smooth, Cell Line, Transformed (PMID 15040013)
- the compound results in increased mitochondrial fragmentation involved in apoptotic process, in Myocytes, Cardiac, Cells, Cultured (PMID 18006463)
- the compound results in increased positive regulation of apoptotic DNA fragmentation, in Astrocytes, Cells, Cultured (PMID 10428046)
- SOD2 protein inhibits the reaction [the compound results in increased positive regulation of apoptotic DNA fragmentation], in Astrocytes, Cells, Cultured (PMID 10428046)
- MFN2 protein inhibits the reaction [the compound results in decreased positive regulation of mitochondrial membrane potential], in Myocytes, Cardiac, Cells, Cultured (PMID 18006463)
- the compound results in decreased positive regulation of mitochondrial membrane potential, in Myocytes, Cardiac, Cells, Cultured (PMID 18006463)
- the compound results in decreased positive regulation of protein serine/threonine kinase activity, in Hepatocytes, Cell Line, Tumor (PMID 20224005)
- MFN2 protein inhibits the reaction [the compound results in increased positive regulation of release of cytochrome c from mitochondria], in Myocytes, Cardiac, Cells, Cultured (PMID 18006463)
- the compound results in increased positive regulation of release of cytochrome c from mitochondria, in Myocytes, Cardiac, Cells, Cultured (PMID 18006463)

Compound: N-acetylsphingosine (MeSH C064769)
